# Transforming growth factor beta-2 proprotein (gene TGFB2, UniProt P61812, HMDBP14497); also called Cetermin, Glioblastoma-derived T-cell suppressor factor, G-TSF

Organism: Homo sapiens
Specific function: Transforming growth factor beta-2 proprotein: Precursor of the Latency-associated peptide (LAP) and Transforming growth factor beta-2 (TGF-beta-2) chains, which constitute the regulatory and active subunit of TGF-beta-2, respectively.Required to maintain the Transforming growth factor beta-2 (TGF-beta-2) chain in a latent state during storage in extracellular matrix (By similarity). Associates non-covalently with TGF-beta-2 and regulates its activation via interaction with 'milieu molecules', such as LTBP1 and LRRC32/GARP, that control activation of TGF-beta-2 (By similarity).Transforming growth factor beta-2: Multifunctional protein that regulates various processes such as angiogenesis and heart development (PubMed:22772371, PubMed:22772368). Activation into mature form follows different steps: following cleavage of the proprotein in the Golgi apparatus, Latency-associated peptide (LAP) and Transforming growth factor beta-2 (TGF-beta-2) chains remain non-covalently linked rendering TGF-beta-2 inactive during storage in extracellular matrix (By similarity). At the same time, LAP chain interacts with 'milieu molecules', such as LTBP1 and LRRC32/GARP, that control activation of TGF-beta-2 and maintain it in a latent state during storage in extracellular milieus (By similarity). Once activated following release of LAP, TGF-beta-2 acts by binding to TGF-beta receptors (TGFBR1 and TGFBR2), which transduce signal (By similarity).
Domains: TGF_beta (PF00019), TGFb_propeptide (PF00688)

## Associated metabolites
TGF-beta

## Pathways
AGE-RAGE signaling pathway in diabetic complications (map04933); Amoebiasis (map05146); Cell cycle (map04110); Cellular senescence (map04218); Chagas disease (map05142); Chronic myeloid leukemia (map05220); Colorectal cancer (map05210); Cytokine-cytokine receptor interaction (map04060); Diabetic cardiomyopathy (map05415); Dilated cardiomyopathy (map05414); FoxO signaling pathway (map04068); Gastric cancer (map05226); Hepatitis B (map05161); Hepatocellular carcinoma (map05225); Hippo signaling pathway (map04390); Human T-cell leukemia virus 1 infection (map05166); Hypertrophic cardiomyopathy (map05410); Inflammatory bowel disease (map05321); Leishmaniasis (map05140); Malaria (map05144); MAPK signaling pathway (map04010); MicroRNAs in cancer (map05206); Osteoclast differentiation (map04380); Pancreatic cancer (map05212); Proteoglycans in cancer (map05205); Renal cell carcinoma (map05211); Rheumatoid arthritis (map05323); TGF-beta signaling pathway (map04350); Toxoplasmosis (map05145); Tuberculosis (map05152)

## Gene Ontology
Biological process: response to drug; cell death; regulation of cell proliferation; positive regulation of cell proliferation; positive regulation of protein secretion; response to wounding; positive regulation of cell growth; embryonic digestive tract development; response to hypoxia; hemopoiesis; male gonad development; heart morphogenesis; kidney development; negative regulation of cell proliferation; platelet degranulation; heart development; negative regulation of angiogenesis; negative regulation of cell growth; positive regulation of heart contraction; neural retina development; collagen fibril organization; hair follicle morphogenesis; positive regulation of cell division; positive regulation of phosphatidylinositol 3-kinase cascade; response to progesterone stimulus; cell cycle arrest; skeletal system development; embryo development ending in birth or egg hatching; dopamine biosynthetic process; protein phosphorylation; inner ear development; transforming growth factor beta receptor signaling pathway; ventricular septum morphogenesis; positive regulation of Notch signaling pathway; negative regulation of Ras protein signal transduction; positive regulation of cell cycle; wound healing; cell migration; positive regulation of epithelial cell migration; cell morphogenesis; neural tube closure; epithelial to mesenchymal transition; negative regulation of gene expression; positive regulation of neuron apoptotic process; atrial septum primum morphogenesis; membranous septum morphogenesis; hair follicle development; neutrophil chemotaxis; positive regulation of immune response; neuron development; negative regulation of epithelial cell proliferation; BMP signaling pathway; somatic stem cell division; positive regulation of pri-miRNA transcription by RNA polymerase II; glial cell migration; positive regulation of stress-activated MAPK cascade; cardioblast differentiation; cell-cell junction organization; positive regulation of epithelial to mesenchymal transition; embryonic limb morphogenesis; SMAD protein signal transduction; salivary gland morphogenesis; eye development; generation of neurons; positive regulation of pathway-restricted SMAD protein phosphorylation; activation of protein kinase activity; outflow tract septum morphogenesis; regulation of transforming growth factor beta2 production; secondary palate development; uterus development; cardiac epithelial to mesenchymal transition; negative regulation of macrophage cytokine production; extrinsic apoptotic signaling pathway; pathway-restricted SMAD protein phosphorylation; odontogenesis; uterine wall breakdown; positive regulation of epithelial to mesenchymal transition involved in endocardial cushion formation; ventricular trabecula myocardium morphogenesis; ascending aorta morphogenesis; atrial septum morphogenesis; atrioventricular valve morphogenesis; cardiac muscle cell proliferation; cardiac right ventricle morphogenesis; cranial skeletal system development; endocardial cushion fusion; endocardial cushion morphogenesis; heart valve morphogenesis; negative regulation of alkaline phosphatase activity; negative regulation of epithelial to mesenchymal transition involved in endocardial cushion formation; pharyngeal arch artery morphogenesis; positive regulation of cardioblast differentiation; positive regulation of cell adhesion mediated by integrin; positive regulation of integrin biosynthetic process; positive regulation of ossification; positive regulation of timing of catagen; pulmonary valve morphogenesis; regulation of apoptotic process involved in outflow tract morphogenesis; regulation of timing of catagen; substantia propria of cornea development
Cellular component: extracellular space; axon; extracellular region; neuronal cell body; platelet alpha granule lumen; collagen-containing extracellular matrix
Molecular function: protein homodimerization activity; beta-amyloid binding; receptor binding; growth factor activity; cytokine activity; type II transforming growth factor beta receptor binding; type III transforming growth factor beta receptor binding; transforming growth factor beta receptor binding

## References
PMID 14702039, PMID 15489334, PMID 12706107, PMID 3322813, PMID 3162414, PMID 2850146, PMID 1764261, PMID 3476488, PMID 17827158, PMID 1631557, PMID 1641027, PMID 11528528, PMID 19651619, PMID 22772371, PMID 22772368, PMID 25046559